Possible Homo sapiens genes, matched automatically to the figure's text: KMO, ACMSD, SIRT3, SIRT1

Caption: Manipulating KP as a therapeutic strategy in AKI. Experimental studies demonstrated that AKI may be alleviated by increasing KYNA production via inhibition of kynurenine 3-monooxygenase or increasing NAD+ production via inhibition of ACMSD. ACMSD, α-amino-β-carboxymuconate-ε-semialdehyde-decarboxylase; ANA, anthranilic acid; 3-HK, 3-hydroxykynurenine; KMO, kynurenine 3-monooxygenase; KYN, kynurenine; KYNA, kynurenic acid; NAD+, nicotinamide adenine dinucleotide; PA, picolinic acid; TRP, tryptophan; XA, xanthurenic acid; KP, kynurenine pathway; AKI, acute kidney injury. (Created with BioRender.com.)
Paper: The Kynurenine Pathway in Acute Kidney Injury and Chronic Kidney Disease. Hai Ning Wee, et al. Am J Nephrol. 2021 Dec;52(10-11):771-787. PMC8743908, F2
Pathway figure: Kynurenine Pathway in Acute Kidney Injury and Chronic Kidney Disease
